Organism: Escherichia coli K-12 MG1655
Source: RegulonDB 14.5
Location: 2578666-2581639, forward strand
Promoter sequences: the transcription start is the capital letter

Genes in order:
1. talA (b2464): transaldolase A
2. tktB (b2465): transketolase 2

Transcription units:
- talA, from promoter talAp, start -58 from talA, sequence gcttaatccagcaataccatgcctgtctgctatgcttttttgatgcgtttagcgaaatttCtcagaagtgtgaattaacgc; activated by DNA-binding transcriptional regulator CreB-phosphorylated. Weak evidence.
- talA, tktB, from promoter talAp1 (sigma38), start -78 from talA, sequence ctataacactgatgttacctgcttaatccagcaataccatgcctgtctgctatgctttttTgatgcgtttagcgaaatttc; activated by ppGpp, DksA. Weak evidence, PMID 18532980.
- tktB, from promoter tktBp (sigma38), start -328 from tktB, sequence gtggtggaagaagatccgggcgttaaatcggtgcgcaatatctacgactactataagcaaCaccactatgaaaccattgtg; activated by PhoB-phosphorylated. Weak evidence, PMID 8396116, 18532980.
- talA, tktB, from promoter talAp2 (sigma38), start -96 from talA, sequence aatgttttggtaataatcctataacactgatgttacctgcttaatccagcaataccatgcCtgtctgctatgcttttttga. Weak evidence, PMID 18532980, 23274360.

Operon: talA-tktB
